ABCB6: innate immunity interactions
Curated in InnateDB. Organism: Homo sapiens.

Complex of 19 interactors (physical association). anti tag coimmunoprecipitation, epithelial cell, embryonic kidney cell line, PMID 21903422